Organism: Homo sapiens
Category: Drug Action

## Compounds and other labels in the diagram
Goserelin

Pathway: Goserelin Drug Metabolism Action Pathway (SMP0142586)